Organism: Homo sapiens

Regulation collected from pathway and interaction resources:
1. BUB1 (Mitotic checkpoint serine/threonine-protein kinase BUB1) acts on [this gene product] [DIP, HPRD, PhosphoPoint, SPIKE; PMID 12419313, 16189514]
2. BUB1B (Mitotic checkpoint serine/threonine-protein kinase BUB1 beta) acts on [this gene product] [DIP, HPRD, PhosphoPoint, SPIKE; PMID 12419313, 16189514]
3. ATM (Serine-protein kinase ATM) acts on [this gene product] [InnateDB, PhosphoPoint; PMID 10608806]
4. CSNK1A1 (Casein kinase I isoform alpha) acts on [this gene product] [HPRD, PhosphoPoint; PMID 12062430]
5. Signalling regulators without a cited paper, each acts on [this gene product]: ATR [iPTMnet]
6. FOXP3 (Forkhead box protein P3) regulates transcription of [this gene product] [HTRIdb; PMID 20554955]
7. hsa-miR-9 targets the mRNA of [this gene product] [miRTarBase; PMID 22761433]
8. Binding partners, no direction known: ANK3 [DIP, Lit-BM-17; PMID 19934039]; AP3S2 [HPRD, SPIKE; PMID 9182526, 16189514]; ARR3 [HPRD, SPIKE; PMID 11877451, 16189514]

Intercellular roles and location: intracellular

Target: AP3B1
Identifier: O00203
Protein name: AP-3 complex subunit beta-1